Regulon: SahR regulon
Species: Azotobacter vinelandii AvOP
Database: RegPrecise 3
Biological process: Methionine metabolism
Effector: S-adenosylhomocysteine
Regulator family: ArsR
Regulator locus tag: Avin_05540
Regulog: SahR - Pseudomonadaceae
Regulator type: Transcription factor
Regulation mode: repressor
Size: 2 genes in 1 operons
Method: comparative genomics reconstruction; positions are relative to the first gene's start codon

Regulated operons:
Operon sahR-metK
  Site: ATATCAAAACTTTTTGATAC at -62 (score 6.9)
  sahR (Avin_05540): Transcriptional regulator of methionine metabolism, ArsR family
  metK (Avin_05530): S-adenosylmethionine synthetase (EC 2.5.1.6)
